Glutathione Disulfide
Rattus norvegicus, Comparative Toxicogenomics Database, MeSH D019803

Interactions in context:
- ABCC1 protein results in increased export of Glutathione Disulfide (PMID 19053318)
- [Epinephrine co-treated with [verlukast results in decreased activity of ABCC1 protein]] results in increased abundance of Glutathione Disulfide (PMID 19053318)
- ABCC2 protein results in increased transport of Glutathione Disulfide (PMID 15276087)
- Acetaminophen promotes the reaction [ABCC2 protein results in increased transport of Glutathione Disulfide] (PMID 15276087)
- FNDC5 protein results in decreased abundance of Glutathione Disulfide (PMID 32165127)
- Arsenic Trioxide inhibits the reaction [GSR protein results in increased reduction of Glutathione Disulfide] (PMID 24634002)
- Arsenic Trioxide promotes the reaction [GSR protein binds to Glutathione Disulfide] (PMID 24634002)
- GSR protein binds to and results in increased reduction of Glutathione Disulfide (PMID 24634002)
- Glutathione Disulfide results in decreased activity of [NFKB1 protein binds to RELA protein] (PMID 12433058)
- Glutathione Disulfide affects the reaction [adenosine 3'-phosphate-5'-phosphate binds to SULT1A1 protein] (PMID 21130751)
- Glutathione Disulfide affects the reaction [Polychlorinated Biphenyls analog affects the reaction [adenosine 3'-phosphate-5'-phosphate binds to SULT1A1 protein]] (PMID 21130751)
- Glutathione Disulfide affects the reaction [Polychlorinated Biphenyls analog binds to SULT1A1 protein] (PMID 21130751)

Effects on cell and tissue processes:
- [oleuropein results in increased cell redox homeostasis] which results in decreased abundance of Glutathione Disulfide, in Paraventricular Hypothalamic Nucleus (PMID 27847271)
- 6-chloro-2,3,4,9-tetrahydro-1H-carbazole-1-carboxamide inhibits the reaction [[Dietary Fats affects glutathione biosynthetic process] which results in increased abundance of Glutathione Disulfide], in Kidney (PMID 31981641)
- [Arsenic Trioxide affects glutathione biosynthetic process] which results in increased abundance of Glutathione Disulfide, in Pancreas, Mitochondria (PMID 31332900)
- [Cadmium Chloride affects glutathione biosynthetic process] which results in increased abundance of Glutathione Disulfide, in Hippocampus (PMID 31433112)
- [Dietary Fats affects glutathione biosynthetic process] which results in increased abundance of Glutathione Disulfide, in Kidney (PMID 31981641)
- Resveratrol inhibits the reaction [[Cadmium Chloride affects glutathione biosynthetic process] which results in increased abundance of Glutathione Disulfide], in Hippocampus (PMID 31433112)
- [Carbon Tetrachloride results in increased glutathione derivative biosynthetic process] which results in increased abundance of Glutathione Disulfide, in Liver (PMID 31168027)
- Ketoconazole inhibits the reaction [[Carbon Tetrachloride results in increased glutathione derivative biosynthetic process] which results in increased abundance of Glutathione Disulfide], in Liver (PMID 31168027)
- [2,3-dimethoxy-1,4-naphthoquinone results in increased glutathione metabolic process] which results in increased abundance of Glutathione Disulfide, in Liver (PMID 20803752)
- Acetylcysteine inhibits the reaction [[Dichlorvos results in increased glutathione metabolic process] which results in increased abundance of Glutathione Disulfide], in Liver, Hepatocytes, Cells, Cultured (PMID 29143438)
- [Aconitine affects glutathione metabolic process] which results in increased abundance of Glutathione Disulfide, in Heart (PMID 33236894)
- [Adrenochrome affects glutathione metabolic process] which results in increased abundance of Glutathione Disulfide, in Myoblasts, Cardiac, Cell Line (PMID 27744045)
- [aluminum nitrate results in increased glutathione metabolic process] which results in increased abundance of Glutathione Disulfide, in Brain (PMID 29886234)
- Ascorbic Acid inhibits the reaction [[Fructose results in increased glutathione metabolic process] which results in increased abundance of Glutathione Disulfide], in Jejunum (PMID 31005848)
- betanin inhibits the reaction [[Doxorubicin affects glutathione metabolic process] which results in increased abundance of Glutathione Disulfide], in Myocytes, Cardiac, Cells, Cultured (PMID 34105389)
- Buthionine Sulfoximine promotes the reaction [[Arsenic affects glutathione metabolic process] which results in decreased abundance of Glutathione Disulfide] (PMID 36528894)
- [Cadmium Chloride affects glutathione metabolic process] which results in increased abundance of Glutathione Disulfide, in Brain (PMID 30973085)
- [Carbon Tetrachloride results in increased glutathione metabolic process] which results in increased abundance of Glutathione Disulfide, in Liver (PMID 21360558)
- coenzyme Q10 inhibits the reaction [[Dichlorvos results in increased glutathione metabolic process] which results in increased abundance of Glutathione Disulfide], in Liver, Hepatocytes, Cells, Cultured (PMID 29143438)
- Dichlorodiphenyl Dichloroethylene promotes the reaction [[Dietary Fats results in increased glutathione metabolic process] which results in increased abundance of Glutathione Disulfide], in Liver (PMID 31022254)
- [Dichlorodiphenyl Dichloroethylene results in increased glutathione metabolic process] which results in increased abundance of Glutathione Disulfide, in Liver (PMID 31022254)
- [Dichlorvos results in increased glutathione metabolic process] which results in increased abundance of Glutathione Disulfide, in Liver, Hepatocytes, Cells, Cultured (PMID 29143438)
- [Dietary Fats results in increased glutathione metabolic process] which results in increased abundance of Glutathione Disulfide, in Liver (PMID 31022254)
- [Doxorubicin affects glutathione metabolic process] which results in increased abundance of Glutathione Disulfide, in Myocytes, Cardiac, Cells, Cultured (PMID 34105389)
- Finasteride inhibits the reaction [[Testosterone affects glutathione metabolic process] which results in increased abundance of Glutathione Disulfide], in Prostate (PMID 27866977)
- [Fructose results in increased glutathione metabolic process] which results in increased abundance of Glutathione Disulfide, in Jejunum (PMID 31005848)
- geraniol inhibits the reaction [[Fructose results in increased glutathione metabolic process] which results in increased abundance of Glutathione Disulfide], in Jejunum (PMID 31005848)
- [Isoproterenol affects glutathione metabolic process] which results in increased abundance of Glutathione Disulfide, in Myocardium (PMID 37806379)
- [lead acetate affects glutathione metabolic process] which results in increased abundance of Glutathione Disulfide, in Testis (PMID 23274417)
- liquiritigenin inhibits the reaction [[Monocrotaline results in increased glutathione metabolic process] which results in increased abundance of Glutathione Disulfide], in Liver (PMID 29908794)
- liquiritin inhibits the reaction [[Monocrotaline results in increased glutathione metabolic process] which results in increased abundance of Glutathione Disulfide], in Liver (PMID 29908794)
- [malaoxon affects glutathione metabolic process] which results in increased abundance of Glutathione Disulfide, in Lung, Intracellular Space (PMID 34778934)
- [Mercuric Chloride affects glutathione metabolic process] which results in decreased abundance of Glutathione Disulfide, in Liver (PMID 35066093)
- [Monocrotaline results in increased glutathione metabolic process] which results in increased abundance of Glutathione Disulfide, in Liver (PMID 29908794)
- N'-(1-(2-(4-(4,4,5,5-tetramethyl-1,3,2-dioxaborolan-2-yl)benzyloxy)phenyl)ethylidene)isonicotinohydrazide inhibits the reaction [[Adrenochrome affects glutathione metabolic process] which results in increased abundance of Glutathione Disulfide], in Myoblasts, Cardiac, Cell Line (PMID 27744045)
- N'-(1-(2-(4-(4,4,5,5-tetramethyl-1,3,2-dioxaborolan-2-yl)benzyloxy)phenyl)ethylidene)isonicotinohydrazide metabolite inhibits the reaction [[Adrenochrome affects glutathione metabolic process] which results in increased abundance of Glutathione Disulfide], in Myoblasts, Cardiac, Cell Line (PMID 27744045)
- [Obidoxime Chloride affects glutathione metabolic process] which results in increased abundance of Glutathione Disulfide, in Serum (PMID 38992768)
- [Paraoxon affects glutathione metabolic process] which results in decreased abundance of Glutathione Disulfide, in Lung, Intracellular Space (PMID 34778934)
- Proadifen promotes the reaction [[2,3-dimethoxy-1,4-naphthoquinone results in increased glutathione metabolic process] which results in increased abundance of Glutathione Disulfide], in Liver (PMID 20803752)
- punicalagin inhibits the reaction [[Isoproterenol affects glutathione metabolic process] which results in increased abundance of Glutathione Disulfide], in Myocardium (PMID 37806379)
- Qing Ye Dan inhibits the reaction [[Testosterone affects glutathione metabolic process] which results in increased abundance of Glutathione Disulfide], in Prostate (PMID 27866977)
- Rutin inhibits the reaction [[Cadmium Chloride affects glutathione metabolic process] which results in increased abundance of Glutathione Disulfide], in Brain (PMID 30973085)
- Silicon inhibits the reaction [[aluminum nitrate results in increased glutathione metabolic process] which results in increased abundance of Glutathione Disulfide], in Brain (PMID 29886234)
- [Streptozocin affects glutathione metabolic process] which results in decreased abundance of Glutathione Disulfide, in Liver (PMID 12242689)
- swertiamarin inhibits the reaction [[Testosterone affects glutathione metabolic process] which results in increased abundance of Glutathione Disulfide], in Prostate (PMID 27866977)
- [tebuconazole affects glutathione metabolic process] which results in increased abundance of Glutathione Disulfide, in Kidney (PMID 32735800)
- [Testosterone affects glutathione metabolic process] which results in increased abundance of Glutathione Disulfide, in Prostate (PMID 27866977)
- [titanium dioxide results in increased glutathione metabolic process] which results in increased abundance of Glutathione Disulfide, in Brain (PMID 26277626)
- [Tretinoin results in increased glutathione metabolic process] which results in increased abundance of Glutathione Disulfide, in Plasma (PMID 30267739)
- [Cephaloridine results in increased membrane lipid catabolic process] which results in increased abundance of Glutathione Disulfide, in Kidney Cortex, Cells (PMID 6845359)
- Glutathione Disulfide affects response to oxidative stress, in Hepatocytes, Cells, Cultured (PMID 9583089)
- 1H-(1,2,4)oxadiazolo(4,3-a)quinoxalin-1-one inhibits the reaction [Glutathione Disulfide results in increased vasodilation], in Heart (PMID 9321811)
- Glutathione Disulfide results in increased vasodilation, in Heart (PMID 9321811)
